Organism: Homo sapiens
Category: Drug Action

## Compounds and other labels in the diagram
Ticarcillin

Pathway: Ticarcillin Drug Metabolism Action Pathway (SMP0143806, PW145474)